Relations of Homo sapiens ANP32AP1 in Comparative Toxicogenomics Database, through Pathway Commons

ANP32AP1 is affected by benzo[a]pyrene [PMID 27901495]; cyclosporin A [PMID 22147139]; tetrahydropalmatine [PMID 20109541].